Regulon: ArgR regulon
Organism: Saccharomonospora viridis DSM 43017
Source: RegPrecise 3
Regulator type: Transcription factor
Size: 9 genes in 2 operons
Method: comparative genomics reconstruction; positions are relative to the first gene's start codon
Biological process: Arginine biosynthesis
Effector: Arginine
Regulator family: ArgR
Regulator locus tag: Svir_25580
Regulog: ArgR - Frankineae/Propionibacterineae/Pseudonocardiaceae

Regulated operons:
- argJ. Site: GTGCATAATGATTCAT at -74 (score 4.9). Genes: argJ (Svir_33310): Glutamate N-acetyltransferase (EC 2.3.1.35) / N-acetylglutamate synthase (EC 2.3.1.1).
- argC-argJ-argB-argD-argF-argR-argG-argH. Site: GTGCATAATCATTCGC at -16 (score 5.1). Genes: argC (Svir_25630): N-acetyl-gamma-glutamyl-phosphate reductase (EC 1.2.1.38); argJ (Svir_25620): Glutamate N-acetyltransferase (EC 2.3.1.35) / N-acetylglutamate synthase (EC 2.3.1.1); argB (Svir_25610): Acetylglutamate kinase (EC 2.7.2.8); argD (Svir_25600): Acetylornithine aminotransferase (EC 2.6.1.11); argF (Svir_25590): Ornithine carbamoyltransferase (EC 2.1.3.3); argR (Svir_25580): Arginine metabolism transcriptional regulator ArgR, ArgR family; argG (Svir_25570): Argininosuccinate synthase (EC 6.3.4.5); argH (Svir_25560): Argininosuccinate lyase (EC 4.3.2.1).
